# CHRNA1-CHRNB1-CHRND-CHRNE-CHRNA7 complex

Organism: Homo sapiens
Source: CORUM
Purification: x-ray crystallography
Reference: PMID 15609996

Subunits (5):
- CHRNE (cholinergic receptor nicotinic epsilon subunit): Acetylcholine receptor subunit epsilon
- CHRND (cholinergic receptor nicotinic delta subunit): Acetylcholine receptor subunit delta
- CHRNA7 (cholinergic receptor nicotinic alpha 7 subunit): Neuronal acetylcholine receptor subunit alpha-7
- CHRNA1 (cholinergic receptor nicotinic alpha 1 subunit): Acetylcholine receptor subunit alpha
- CHRNB1 (cholinergic receptor nicotinic beta 1 subunit): Acetylcholine receptor subunit beta

Functions: acetylcholine receptor signaling pathway
